GMP biosynthesis in Polynucleobacter necessarius subsp. necessarius (strain STIR1)

Class: Purine metabolism

Sub-pathway: GMP from XMP (L-Gln route)
Step 1 of 1: GMP synthase [glutamine-hydrolyzing], gene guaA (Pnec_0530), UniProt B1XTW6, EC 6.3.5.2
  XMP + L-glutamine + ATP + H2O = GMP + L-glutamate + AMP + diphosphate + 2 H(+) [RHEA:11680]
  Function: Catalyzes the synthesis of GMP from XMP.
  Evidence for the pathway: by sequence model
